Organism: Mus musculus

Ligands in cell-cell communication lists:
1. Itga2b+Itgb3: listed by Baccin 2020; membrane ligand; curators' verdict: correct; PMID 16988024
2. Itga4+Itgb1: listed by Baccin 2020; membrane ligand; curators' verdict: correct; PMID 16988024
3. Itgav+Itgb3: listed by Baccin 2020; membrane ligand; curators' verdict: correct; PMID 16988024
4. Rhag (Ammonium transporter Rh type A): listed by Baccin 2020; most lists have ligand and receptor the other way round; membrane ligand; curators' verdict: correct; PMID 23417980

Receptor: Icam4
Protein name: Intercellular adhesion molecule 4